EC 3.1.3.26: 4-phytase (BRENDA) (part 5 of 14)

Inhibitors (-):
- Mg2+ and Ca2+ show no effect at 0.1 mM-1 mM; Lupinus albus [Greiner 2002]
- highly resistant to pepsin or trypsin treatment; Citrobacter amalonaticus [Luo 2007]
- no effect by PMSF at 1 mM; Burkholderia sp. a13(2014) [Graminho 2015]
- no inhibition by EDTA and PMSF; Penicillium simplicissimum [Tseng 2000]
- no substrate inhibition by 4-nitrophenyl phosphate up to 10 mM; Glycine max [Hegeman 2001]
- not affected at concentrations up to 10 mM by: EDTA, Cd2+, Ca2+, K+, Mg2+, Mn2+, Ni2+ and Na+; Citrobacter braakii [Kim 2003]
- not inhibited by 1 mM EDTA; Yersinia intermedia [Huang 2006]
- phytase enzymes in general possess a native resistance towards proteolytic degradation; Hordeum vulgare [Holme 2017]
- poor inhibition by Co2+ and Al3+ at 5 mM; Penicillium oxalicum [Kim 2015]
- recombinant enzyme is inhibited by antibody raised against a 20-mer internal peptide; Aspergillus ficuum [Ullah 2003b]
- resistant to treatment with pepsin; Escherichia coli [Greiner 2007a]
- the enzyme is fairly stable in the presence of pepsin under physiological conditions; Enterobacter sp. ACSS [Chanderman 2016]
- the enzyme shows strong protease resistance, after being incubated with 0.1 mg/ml of pepsin and trypsin at 37°C for 1 h, the residual activity is 92.2% and 75.6%, respectively; Rhodotorula mucilaginosa [Yu 2015]
- the mutant V162L shows increased sensitivity to cleavage by pepsin (loss of 73% activity) compared to the wild-type (loss of 35% activity), while the sensitivity to trypsin is unaltered. Residues at positions 99, 162, and 230 in Yersinia phytases play a major role in pepsin resistance, especially position 230; Yersinia rohdei [Niu 2017]
- the recombinant enzyme shows resistance to trypsin; Shigella sp. CD2 [Pal Roy 2016]
- when treated with trypsin in 0.25 M Tris-HCl (pH 7.0) for 2 h, the enzyme mutants E230K and E230R of YkAPPA retain less activity than the wild-type at ratios ranging from 1/1000 to 1/1 and 1/200 to 1/1, but the activity in the other mutants is similar to the wild-type at the various ratios. Residues at positions 99, 162, and 230 in Yersinia phytases play a major role in pepsin resistance, especially position 230; Yersinia kristensenii [Niu 2017]
- 1,2,3-tricarboxycyclopentene-1 (2 mM, 50% loss of activity); Aspergillus fumigatus [Ullah 2000]
- 1,2-Cyclohexanedione; Aspergillus fumigatus [Ullah 2000]
- 2,3-Butanedione; Thermothelomyces heterothallicus [Singh 2008]
- 2-mercaptoethanol; Glycine max, Vigna radiata var. radiata [Sutardy; Buckle 1986, Maiti 1979]
- Ag+; Rhodotorula mucilaginosa [Yu 2015]
- Ag+ (inhibits activity); Pectobacterium wasabiae [Shao 2008]
- Ag+ (significantly inhibited by 1 mM Ag+); Citrobacter amalonaticus [Luo 2007]
- Al3+; Zea mays, Penicillium oxalicum, uncultured bacterium [Hubel 1996, Kim 2015, Tan 2016]
- Al3+ (1 mM, slight inhibition); Glycine max [Sutardy; Buckle 1986]
- Al3+ (34% inhibition at 1 mM); Burkholderia sp. a13(2014) [Graminho 2015]
- Al3+ (93% inhibition at 1 mM, complete inhibition at 10 mM); uncultured bacterium [Tan 2015]
- Al3+ (98% inhibition at 1 mM. The enzyme may be a 3-phytase, EC 3.1.3.8, or a 6-phytase, EC 3.1.3.26. The product of the hydrolysis of myo-inositol hexakisphosphate i.e. myo-inositol 1,2,3,4,5-pentakisphosphate or myo-inositol 1,3,4,5,6-pentakisphosphate has not been identified); Aspergillus niger [Vats 2005]
- Al3+ (inhibitory effect); Thermothelomyces heterothallicus [Singh 2008]
- arsenate; Brassica rapa subsp. oleifera [Mahajan 1997]
- ATP (substrate inhibition above 5 mM); Glycine max [Hegeman 2001]
- Ba2+; Bacillus sp. (in: Bacteria), Enterobacter sp. ACSS, Penicillium oxalicum [Choi 2001, Chanderman 2016, Kim 2015]
- Ba2+ (slight inhibitory effect); Thermothelomyces heterothallicus [Singh 2008]
- Ca2+; Vicia faba, Rhizopus microsporus var. oligosporus, Penicillium oxalicum [Eskin 1987, Casey 2004, Kim 2015]
- Ca2+ (1 mM, slight inhibition); Glycine max [Sutardy; Buckle 1986]
- Ca2+ (200 mM, 32% inhibition); Aspergillus niger [Casey 2003]
- Ca2+ (activates at 1-5 mM by up to 20%, inhibits at 10-50 mM); uncultured bacterium [Tan 2015]
- Ca2+ (activation at lower concentration); Typha latifolia [Hara 1985]
- Ca2+ (at concentrations higher than substrate concentration, pH 8 phytase); Lilium longiflorum [Scott 1986]
- Ca2+ (free, not complexed with phytate, competitive inhibitor); Bacillus amyloliquefaciens [Oh 2001]
- Ca2+ (slight); Escherichia coli [Greiner 1993]
- Ca2+ (slight inhibition); uncultured bacterium, Prevotella ruminicola [Tan 2016, Mootapally 2016]
- Ca2+ (slight inhibition below 1 mM); Zea mays [Hubel 1996]
- Ca2+ (strong inhibition at 5 mM); Penicillium oxalicum [Lee 2015]
- Cd2+; Bacillus sp. (in: Bacteria), Penicillium oxalicum [Choi 2001, Kim 2015]
- Cd2+ (5 mM, 70% inhibition); Pseudomonas syringae [Cho 2003]
- cetyltrimethylammoniumbromid (CTAB); Enterobacter sp. ACSS [Chanderman 2016]
- citrate; Glycine max, Vigna radiata var. radiata [Sutardy; Buckle 1986, Maiti 1979]
- Co2+; Vicia faba, Bacillus sp. (in: Bacteria), Hordeum vulgare, Triticum aestivum, Priestia aryabhattai, Penicillium oxalicum [Eskin 1987, Choi 2001, Dionisio 2007, Pal Roy 2017, Kim 2015]
- Co2+ (0.1 mM-1 mM, slight inhibition); Lupinus albus [Greiner 2002]
- Co2+ (0.1-1 mM, slightly); Secale cereale [Greiner 1998]
- Co2+ (1 mM, slight inhibition); Glycine max [Sutardy; Buckle 1986]
- Co2+ (16% inhibition at 5 mM, 49% at 10 mM); uncultured bacterium [Tan 2015]
- Co2+ (4.5% inhibition at 1 mM); Burkholderia sp. a13(2014) [Graminho 2015]
- Co2+ (60% inhibition at 20 mM. The enzyme may be a 3-phytase, EC 3.1.3.8, or a 6-phytase, EC 3.1.3.26. The product of the hydrolysis of myo-inositol hexakisphosphate i.e. myo-inositol 1,2,3,4,5-pentakisphosphate or myo-inositol 1,3,4,5,6-pentakisphosphate has not been identified); Aspergillus niger [Vats 2005]
- Co2+ (inhibits activity); Pectobacterium wasabiae [Shao 2008]
- Co2+ (slight inhibitory effect); Thermothelomyces heterothallicus [Singh 2008]
- Cr3+; Bacillus sp. (in: Bacteria) [Choi 2001]
- Cr3+ (inhibits activity); Pectobacterium wasabiae [Shao 2008]
- Cu2+; Vicia faba, Brassica rapa subsp. oleifera, Citrobacter braakii, Bacillus sp. (in: Bacteria), Enterobacter sp. ACSS, Priestia aryabhattai, Rhodotorula mucilaginosa, Penicillium oxalicum, uncultured bacterium, Shigella sp. CD2 [Eskin 1987, Mahajan 1997, Kim 2003, Choi 2001, Chanderman 2016, Pal Roy 2017, Yu 2015, Kim 2015, Tan 2016, Pal Roy 2016]
- Cu2+ (0.1 mM-1 mM, strong inhibition); Lupinus albus [Greiner 2002]
- Cu2+ (0.1-1 mM, strong); Secale cereale, Avena sativa [Greiner 1998, Greiner 1999]
- Cu2+ (1 mM, 23% inhibition); Glycine max [Sutardy; Buckle 1986]
- Cu2+ (43% inhibition at 5 mM); uncultured bacterium [Tan 2015]
- Cu2+ (5 mM, 70% inhibition); Pseudomonas syringae [Cho 2003]
- Cu2+ (70% inhibition at 5 mM, 95% inhibition at 15 mM. The enzyme may be a 3-phytase, EC 3.1.3.8, or a 6-phytase, EC 3.1.3.26. The product of the hydrolysis of myo-inositol hexakisphosphate i.e. myo-inositol 1,2,3,4,5-pentakisphosphate or myo-inositol 1,3,4,5,6-pentakisphosphate has not been identified); Aspergillus niger [Vats 2005]
- Cu2+ (almost complete inhibition at 1 mM); Burkholderia sp. a13(2014) [Graminho 2015]
- Cu2+ (effect on the ability of phytase to hydrolyze phytate phosphorus is dependent on pH. At pH 2.5 (gastric pH), no inhibition is noted among the treatments (copper citrate, copper chloride, copper lysinate, cupper sulfate, tribasic copper chloride) except that the addition of 250 and 500 mg Cu/kg diet from copper chloride and 500 mg Cu/kg from copper sulfate slightly inhibits phytate phosphorus hydrolysis. When pH is increased to 5.5-6.5 (smal intestinal digesta) phytate phosphorus hydrolysis is greatly inhibited); Escherichia coli, Peniophora lycii [Pang 2006]
- Cu2+ (inhibits activity); Pectobacterium wasabiae [Shao 2008]
- Cu2+ (pH 5 phytase); Lilium longiflorum [Scott 1986]
- Cu2+ (slight inhibitory effect); Thermothelomyces heterothallicus [Singh 2008]
- Cu2+ (strong); Escherichia coli, Brassica sp. [Greiner 1993, Houde 1990]
- Cu2+ (strong inhibition at 5 mM); Penicillium oxalicum [Lee 2015]
- CuSO4 (2.5 mM, 70% inhibition); Corylus avellana [Andriotis 2003]
- DTT; Enterobacter sp. ACSS [Chanderman 2016]
- EDTA; Glycine max, Lilium longiflorum, Vigna radiata var. radiata, Rattus norvegicus, Bacillus sp. (in: Bacteria), Bacillus subtilis, Enterobacter sp. ACSS, Priestia aryabhattai, Penicillium oxalicum, Shigella sp. CD2 [Sutardy; Buckle 1986, Scott 1986, Maiti 1979, Yang 1991, Ramakrishnan 1979, Rao 2008, Farhat 2008, Chanderman 2016, Pal Roy 2017, Kim 2015, Pal Roy 2016]
- EDTA (1 mM, 94% inhibition); Bacillus sp. (in: Bacteria) [Choi 2001]
- EDTA (5 mM, 70% inhibition); Pseudomonas syringae [Cho 2003]
- EDTA (5 mM, inhibits pH 8 phytase completely, no effect on pH 5 phytase); Lilium longiflorum [Baldi 1988]
- F-; Secale cereale, Avena sativa, Escherichia coli, Cucurbita maxima, Brassica rapa subsp. oleifera, Lupinus albus [Greiner 1998, Greiner 1999, Greiner 1993, Goel 1979b, Mahajan 1997, Greiner 2002]
- F- (0.02 M, 36% inhibition); Homo sapiens [Bitar 1972]
- F- (1 mM, 49% inhibition. 2.5 mM, 61% inhibition); Corylus avellana [Andriotis 2003]
- F- (10 mM NaF, pH 5 phytase is inhibited by 80%, no effect on pH 8 phytase); Lilium longiflorum [Baldi 1988]
- F- (10 mM, 80% loss of activity); Phaseolus vulgaris [Lolas 1977]
- F- (NaF); Glycine max, Vigna radiata var. radiata [Gibson 1988, Sutardy; Buckle 1986, Maiti 1979]
- F- (uncompetitive); Bacillus subtilis [Shin 2001]
- Fe2+; Glycine max, Vicia faba, Brassica rapa subsp. oleifera, Zea mays, Enterobacter sp. ACSS, Priestia aryabhattai, Shigella sp. CD2 [Gibson 1988, Eskin 1987, Mahajan 1997, Laboure 1993, Chanderman 2016, Pal Roy 2017, Pal Roy 2016]
- Fe2+ (0.1 mM-1 mM, strong inhibition); Lupinus albus [Greiner 2002]
- Fe2+ (0.1-1 mM, strong); Avena sativa [Greiner 1999]
- Fe2+ (47% inhibition at 1 mM); Yersinia intermedia [Huang 2006]
- Fe2+ (59% inhibition at 5-15 mM. The enzyme may be a 3-phytase, EC 3.1.3.8, or a 6-phytase, EC 3.1.3.26. The product of the hydrolysis of myo-inositol hexakisphosphate i.e. myo-inositol 1,2,3,4,5-pentakisphosphate or myo-inositol 1,3,4,5,6-pentakisphosphate has not been identified); Aspergillus niger [Vats 2005]
- Fe2+ (62% inhibition at 1 mM); Burkholderia sp. a13(2014) [Graminho 2015]
- Fe2+ (64% inhibition at 5 mM); uncultured bacterium [Tan 2015]
- Fe2+ (significantly inhibited by 1 mM Fe2+); Citrobacter amalonaticus [Luo 2007]
- Fe2+ (slight inhibition); uncultured bacterium [Tan 2016]
- Fe2+ (slight inhibitory effect); Thermothelomyces heterothallicus [Singh 2008]
- Fe2+ (strong); Penicillium simplicissimum [Tseng 2000]
- Fe3+; Citrobacter braakii, uncultured bacterium [Kim 2003, Tan 2016]
- Fe3+ (0.1 mM-1 mM, strong inhibition); Lupinus albus [Greiner 2002]
- Fe3+ (0.1-1 mM, strong); Avena sativa [Greiner 1999]
- Fe3+ (2.5 mM, 68% inhibition); Corylus avellana [Andriotis 2003]
- Fe3+ (67.5% inhibition at 1 mM); Burkholderia sp. a13(2014) [Graminho 2015]
- Fe3+ (inhibits activity); Pectobacterium wasabiae [Shao 2008]
- Fe3+ (slight inhibitory effect); Thermothelomyces heterothallicus [Singh 2008]
- Fe3+ (strong); Penicillium simplicissimum [Tseng 2000]
- glutathione; Glycine max [Sutardy; Buckle 1986]
- guanidinium hydrochloride; Thermothelomyces heterothallicus [Singh 2008]
- guanidinium-HCl (6 M, 92% inhibition. The enzyme may be a 3-phytase, EC 3.1.3.8, or a 6-phytase, EC 3.1.3.26. The product of the hydrolysis of myo-inositol hexakisphosphate i.e. myo-inositol 1,2,3,4,5-pentakisphosphate or myo-inositol 1,3,4,5,6-pentakisphosphate has not been identified); Aspergillus niger [Vats 2005]
- Hg2+; Glycine max, Bacillus sp. (in: Bacteria) [Gibson 1988, Choi 2001]
- Hg2+ (0.1-1 mM, strong); Secale cereale, Avena sativa [Greiner 1998, Greiner 1999]
- Hg2+ (1 mM, 22% inhibition); Glycine max [Sutardy; Buckle 1986]
- Hg2+ (48% inhibition at 10 mM, 87% inhibition at 20 mM. The enzyme may be a 3-phytase, EC 3.1.3.8, or a 6-phytase, EC 3.1.3.26. The product of the hydrolysis of myo-inositol hexakisphosphate i.e. myo-inositol 1,2,3,4,5-pentakisphosphate or myo-inositol 1,3,4,5,6-pentakisphosphate has not been identified); Aspergillus niger [Vats 2005]
- Hg2+ (almost complete inhibition at 1 mM); Burkholderia sp. a13(2014) [Graminho 2015]
- Hg2+ (inhibits activity); Pectobacterium wasabiae [Shao 2008]
- Hg2+ (strong inhibition); uncultured bacterium [Tan 2016]
- iodoacetamide; Glycine max [Sutardy; Buckle 1986]
- iodoacetamide (no inhibition up to 10 mM); Phaseolus vulgaris [Lolas 1977]
- iodoacetic acid (70% inhibition at 1 mM); Burkholderia sp. a13(2014) [Graminho 2015]
- K+ (16% inhibition at 20 mM. The enzyme may be a 3-phytase, EC 3.1.3.8, or a 6-phytase, EC 3.1.3.26. The product of the hydrolysis of myo-inositol hexakisphosphate i.e. myo-inositol 1,2,3,4,5-pentakisphosphate or myo-inositol 1,3,4,5,6-pentakisphosphate has not been identified); Aspergillus niger [Vats 2005]
- K+ (strong inhibition); Prevotella ruminicola [Mootapally 2016]
- KI; Thermothelomyces heterothallicus [Singh 2008]
- KI (6 M, 95% inhibition. The enzyme may be a 3-phytase, EC 3.1.3.8, or a 6-phytase, EC 3.1.3.26. The product of the hydrolysis of myo-inositol hexakisphosphate i.e. myo-inositol 1,2,3,4,5-pentakisphosphate or myo-inositol 1,3,4,5,6-pentakisphosphate has not been identified); Aspergillus niger [Vats 2005]
- L-ascorbic acid; Glycine max [Sutardy; Buckle 1986]
- L-Cys; Glycine max [Sutardy; Buckle 1986]
- L-Phe; Homo sapiens [Bitar 1972]
- Li+; Penicillium oxalicum [Kim 2015]
- mesoinositol (inhibition of alkaline phosphatase); Rattus norvegicus [Ramakrishnan 1979]
- Mg2+; Vicia faba, Penicillium oxalicum [Eskin 1987, Kim 2015]
- Mg2+ (1 mM, slight inhibition); Glycine max [Sutardy; Buckle 1986]
- Mg2+ (40% inhibition at 5 mM); uncultured bacterium [Tan 2015]
- Mg2+ (61% inhibition at 5 mM, 92% inhibition at 15 mM. The enzyme may be a 3-phytase, EC 3.1.3.8, or a 6-phytase, EC 3.1.3.26. The product of the hydrolysis of myo-inositol hexakisphosphate i.e. myo-inositol 1,2,3,4,5-pentakisphosphate or myo-inositol 1,3,4,5,6-pentakisphosphate has not been identified); Aspergillus niger [Vats 2005]
- Mg2+ (pH 8 phytase); Lilium longiflorum [Scott 1986]
- Mg2+ (slight inhibition below 1 mM); Zea mays [Hubel 1996]
- Mg2+ (slight stimulatory effect); Thermothelomyces heterothallicus [Singh 2008]
- Mg2+ (strong inhibition); Prevotella ruminicola [Mootapally 2016]
- MgCl2 (2.5 mM, 20% inhibition); Corylus avellana [Andriotis 2003]
- Mn2+; Bacillus sp. (in: Bacteria), Priestia aryabhattai, Rhodotorula mucilaginosa, Penicillium oxalicum, uncultured bacterium [Choi 2001, Pal Roy 2017, Yu 2015, Kim 2015, Tan 2016]
- Mn2+ (0.1 mM-1 mM, slight inhibition); Lupinus albus [Greiner 2002]
- Mn2+ (0.1-1 mM, slightly); Secale cereale [Greiner 1998]
- Mn2+ (1 mM, slight inhibition); Glycine max [Sutardy; Buckle 1986]
- Mn2+ (5 mM, 70% inhibition); Pseudomonas syringae [Cho 2003]
- Mn2+ (73% inhibition at 4 mM, 97% inhibition at 15 mM. The enzyme may be a 3-phytase, EC 3.1.3.8, or a 6-phytase, EC 3.1.3.26. The product of the hydrolysis of myo-inositol hexakisphosphate i.e. myo-inositol 1,2,3,4,5-pentakisphosphate or myo-inositol 1,3,4,5,6-pentakisphosphate has not been identified); Aspergillus niger [Vats 2005]
- Mn2+ (activates at 1 mM by 15%, inhibits 16% at 5 mM, 49% at 10 mM, and 85% at 50 mM); uncultured bacterium [Tan 2015]
- Mn2+ (pH 8 phytase); Lilium longiflorum [Scott 1986]
- Mn2+ (slight); Escherichia coli [Greiner 1993]
- Mn2+ (slight inhibition); Prevotella ruminicola [Mootapally 2016]
- Mn2+ (slight inhibitory effect); Thermothelomyces heterothallicus [Singh 2008]
- MnCl2 (2.5 mM, 17% inhibition); Corylus avellana [Andriotis 2003]
- molybdate; Secale cereale, Avena sativa, Brassica rapa subsp. oleifera, Lupinus albus [Greiner 1998, Greiner 1999, Mahajan 1997, Greiner 2002]
- myo-inositol hexakisphosphate (above 1-2 mM); Phaseolus vulgaris [Lolas 1977]
- myo-inositol hexakisphosphate (above 1.5 mM); Vicia faba [Eskin 1987]
- myo-inositol hexakisphosphate (activity decreases with increasing concentration of myo-inositol hexakisphosphate); Bifidobacterium animalis [Oh 2007]
- myo-inositol hexakisphosphate (at high concentrations); Glycine max [Sutardy; Buckle 1986]
- myo-inositol hexakisphosphate (substrate inhibition above 0.3 mM); Zea mays [Hubel 1996]
- myo-inositol hexakissulfate (competitive inhibitor); Aspergillus niger [Vats 2006]
- myo-inositol hexasulfate; Aspergillus ficuum, Peniophora lycii [Ullah 2002, Ullah 2003a]
- myo-inositol hexasulfate (0.01 mM, 50% inhibition); Aspergillus fumigatus [Ullah 2000]
- myo-inositol hexasulfate (0.02 mM, 90% inhibition, recombinant enzyme); Aspergillus ficuum [Ullah 2003b]
- myo-inositol hexasulfate (the enzyme may be a 3-phytase, EC 3.1.3.8, or a 6-phytase, EC 3.1.3.26. The product of the hydrolysis of myo-inositol hexakisphosphate i.e. myo-inositol 1,2,3,4,5-pentakisphosphate or myo-inositol 1,3,4,5,6-pentakisphosphate has not been identified); Selenomonas ruminantium [Chu 2004]
- Na+ (slight inhibition); Prevotella ruminicola [Mootapally 2016]
- Na+ (slight inhibitory effect); Thermothelomyces heterothallicus [Singh 2008]
- Na2MoO4 (2.5 mM, 87% inhibition); Corylus avellana [Andriotis 2003]
- Na3VO4 (0.1 m, 79% inhibition. 2.5 mM, 90% inhibition); Corylus avellana [Andriotis 2003]
- NaCl (0.1 M, 10% loss of activity, 0.5 M, 50% loss of activity); Phaseolus vulgaris [Lolas 1977]
- NaF; Aspergillus niger, Escherichia coli [Ullah 2008a]
- NaH2PO4; Glycine max [Gibson 1988]
- NEM; Glycine max [Sutardy; Buckle 1986]
- NEM (no inhibition up to 10 mM); Phaseolus vulgaris [Lolas 1977]
- Ni2+ (1 mM, slight inhibition); Glycine max [Sutardy; Buckle 1986]
- Ni2+ (17% inhibition at 1 mM); Burkholderia sp. a13(2014) [Graminho 2015]
- Ni2+ (23% inhibition at 1 mM, 39% inhibition at 10 mM); uncultured bacterium [Tan 2015]
- Ni2+ (44% inhibition at 20 mM); Aspergillus niger [Vats 2005]
- Ni2+ (inhibits activity); Pectobacterium wasabiae [Shao 2008]
- oxalate; Glycine max [Gibson 1988, Sutardy; Buckle 1986]
- p-nitrophenol (stronger inhibition of acid phytase than of alkaline phytase); Rattus norvegicus [Ramakrishnan 1979]
- Pb2+; Brassica sp., Enterobacter sp. ACSS, uncultured bacterium [Houde 1990, Chanderman 2016, Tan 2016]
- Pb2+ (70% inhibition at 1 mM); Burkholderia sp. a13(2014) [Graminho 2015]
- Pb2+ (slight inhibition); Zea mays [Hubel 1996]
- Pb2+ (slight inhibition at 5 mM); Loigolactobacillus coryniformis [Demir 2018]
- PCMB; Vigna radiata var. radiata [Maiti 1979]
- PCMB (0.2 mM, 100% inhibition of acid phytase, 78% inhibition of alkaline phytase); Rattus norvegicus [Ramakrishnan 1979]
- Pd2+ (inhibits activity); Pectobacterium wasabiae [Shao 2008]
- Pepsin (89.7% residual activity after 1 h incubation with pepsin at 40°C); Escherichia coli [Elkhalil 2007]
- Pepsin (loses 80% of the initial activity in the presence of 3000 units pepsin); Peniophora lycii [Greiner 2007a]
- Phenylglyoxal; Aspergillus fumigatus, Aspergillus ficuum [Ullah 2000, Ullah 2002]
- Phenylglyoxal (60 nM, complete inactivation, recombinant enzyme); Aspergillus ficuum [Ullah 2003b]
- phenylglyoxal hydrate; Rhodotorula mucilaginosa [Yu 2015]
- phloroglucinol; Arachis hypogaea, Cicer arietinum, Cucurbita maxima, Hordeum vulgare, Triticum aestivum, Zea mays [Goel 1979a]
- phosphate; Secale cereale, Avena sativa, Triticum aestivum, Lupinus albus [Greiner 1998, Greiner 1999, Lim 1973, Greiner 2002]
- phosphate (4.0 mM, 75.5% of phytase 1 activity, 80.2% inhibition of phytase 2 activity); Brassica rapa subsp. oleifera [Mahajan 1997]
- phosphate (competitive); Brassica sp., Vigna radiata var. radiata [Houde 1990, Mandal 1972]
- phosphate (uncompetitive inhibitor); Aspergillus niger [Vats 2006]
- phytate (free, not complexed with Ca2+, competitive inhibitor); Bacillus amyloliquefaciens [Oh 2001]
- phytate (substrate inhibition above 5 mM); Glycine max [Hegeman 2001]
- PMSF; Rhodotorula mucilaginosa [Yu 2015]
- PMSF (80% inhibition at 2.0 mM. The enzyme may be a 3-phytase, EC 3.1.3.8, or a 6-phytase, EC 3.1.3.26. The product of the hydrolysis of myo-inositol hexakisphosphate i.e. myo-inositol 1,2,3,4,5-pentakisphosphate or myo-inositol 1,3,4,5,6-pentakisphosphate has not been identified); Aspergillus niger [Vats 2005]
- PMSF (strong inhibition at 5 mM); Penicillium oxalicum [Lee 2015]
- Polyphosphate (substrate inhibition above 5 mM); Glycine max [Hegeman 2001]
- SDS; Enterobacter sp. ACSS, Rhodotorula mucilaginosa, Prevotella ruminicola [Chanderman 2016, Yu 2015, Mootapally 2016]
- SDS (0.0025%, complete inactivation); Citrobacter braakii [Kim 2003]
- SDS (0.1%, 92% inhibition. The enzyme may be a 3-phytase, EC 3.1.3.8, or a 6-phytase, EC 3.1.3.26. The product of the hydrolysis of myo-inositol hexakisphosphate i.e. myo-inositol 1,2,3,4,5-pentakisphosphate or myo-inositol 1,3,4,5,6-pentakisphosphate has not been identified); Aspergillus niger [Vats 2005]
- SDS (almost complete inhibition by 1 mM SDS); Citrobacter amalonaticus [Luo 2007]
- SDS (almost completely inhibited at 1 mM); Yersinia intermedia [Huang 2006]
- SDS (inhibits activity); Pectobacterium wasabiae [Shao 2008]
- sn-glycero-3-phosphocholine (above 0.03 mM, competitive); Vigna radiata var. radiata [Maiti 1974]
- Sodium phosphate (inhibited by 0.3 mM); Triticum aestivum [Bohn 2007]
- Tartrate; Glycine max [Sutardy; Buckle 1986]
- tentoxin (weak); Glycine max [Gibson 1988]
- Triton X-100; Enterobacter sp. ACSS [Chanderman 2016]
- Tween 20; Enterobacter sp. ACSS [Chanderman 2016]
- Tween 80; Enterobacter sp. ACSS [Chanderman 2016]
- Urea; Thermothelomyces heterothallicus [Singh 2008]
- Urea (8 M, 65% inhibition. The enzyme may be a 3-phytase, EC 3.1.3.8, or a 6-phytase, EC 3.1.3.26. The product of the hydrolysis of myo-inositol hexakisphosphate i.e. myo-inositol 1,2,3,4,5-pentakisphosphate or myo-inositol 1,3,4,5,6-pentakisphosphate has not been identified); Aspergillus niger [Vats 2005]
- Urea (8 M, complete inactivation); Citrobacter braakii [Kim 2003]
- Urea (in presence of 2 mM dithiothreitol, the inactivation and unfolding are greatly enhanced at the same concentration of denaturant. The enzyme may be a 3-phytase, EC 3.1.3.8, or a 6-phytase, EC 3.1.3.26. The product of the hydrolysis of myo-inositol hexakisphosphate i.e. myo-inositol 1,2,3,4,5-pentakisphosphate or myo-inositol 1,3,4,5,6-pentakisphosphate has not been identified); Aspergillus niger [Wang 2004b]
- vanadate; Secale cereale, Avena sativa, Escherichia coli, Glycine max, Peniophora lycii, Lupinus albus [Greiner 1998, Greiner 1999, Greiner 1993, Gibson 1988, Ullah 2003a, Greiner 2002]
- vanadate (51V-NMR studies show that vanadate is incorporated in the active site of the enzyme. The 6-phytase, which is inactive in the sulfoxidation of thioanisole, show higher affinity for vanadate at pH 7.6 than at pH 5.0. Vanadium is covalently coordinated in the active site of the enzyme to an apical histidine and to oxygen donors. Two sites are available for coordination. Upon addition of H2O2 no peroxide-vanadate-phytase complexes are observed for the 6-phytase as seen for 3-phytase, in agreement with the inactivity of the 6-phytase for the oxidation of thioanisole); Peniophora lycii [Correia 2008]
- wolframate; Secale cereale, Avena sativa, Lupinus albus [Greiner 1998, Greiner 1999, Greiner 2002]
- Zn2+; Zea mays, Brassica sp., Glycine max, Vicia faba, Brassica rapa subsp. oleifera, Rattus norvegicus, Citrobacter braakii, Hordeum vulgare, Triticum aestivum, Enterobacter sp. ACSS, Priestia aryabhattai, Rhodotorula mucilaginosa, Penicillium oxalicum, uncultured bacterium, Shigella sp. CD2 [Hubel 1996, Houde 1990, Gibson 1988, Eskin 1987, Mahajan 1997, Laboure 1993, Bitar 1972, Kim 2003, Dionisio 2007, Chanderman 2016, Pal Roy 2017, Yu 2015, Kim 2015, Tan 2016, Pal Roy 2016]
- Zn2+ (0.1 mM-1 mM, strong inhibition); Lupinus albus [Greiner 2002]
- Zn2+ (0.1-1 mM, strong); Secale cereale [Greiner 1998]

References:
[Maiti 1974] Maiti, I.B.; Majumder, A.L.; Biswas, B.B. Purification and mode of action of phytase from Phaseolus aureus (1974), Phytochemistry, 13, 1047-1051.
[Hubel 1996] Hubel, F.; Beck, E. Maize root phytase. Purification, characterization, and localization of enzyme activity and its putative substrate (1996), Plant Physiol., 112, 1429-1436.
[Greiner 1998] Greiner, R.; Konietzny, U.; Jany, K.D. Purification and properties of a phytase from rye (1998), J. Food Biochem., 22, 143-161.
[Greiner 1999] Greiner, R.; Alminger, M.L. Purification and characterization of a phytate-degrading enzyme from germinated oat (Avena sativa) (1999), J. Sci. Food Agric., 79, 1453-1460.
[Greiner 1993] Greiner, R.; Konietzny, U.; Jany, K.D. Purification and characterization of two phytases from Escherichia coli (1993), Arch. Biochem. Biophys., 303, 107-113.
[Houde 1990] Houde, R.L.; Alli, I.; Kermasha, S. Purification and characterization of Canola seed (Brassica sp.) phytase (1990), J. Food Biochem., 14, 331-351.
[Lim 1973] Lim, P.E.; Tate, M.E. The phytases. II. Properties of phytase fractions F1 and F2 from wheat bran and the myo-inositol phosphates produced by fraction F2 (1973), Biochim. Biophys. Acta, 302, 316-328.
[Gibson 1988] Gibson, D.M.; Ullah, A.H.J. Purification and characterization of phytase from cotyledons of germinating soybean seeds (1988), Arch. Biochem. Biophys., 260, 503-513.
[Goel 1979a] Goel, M.; Sharma, C.B. Inhibition of plant phytases by phloroglucinol (1979), Phytochemistry, 18, 939-942.
[Goel 1979b] Goel, M.; Sharma, C.B. Multiple forms of phytases in germinating cotyledons of Cucurbita maxima (1979), Phytochemistry, 18, 1939-1942.
[Sutardy; Buckle 1986] Sutardy; Buckle, K.A. The characteristics of soybean phytase (1986), J. Food Biochem., 10, 197-216.
[Eskin 1987] Eskin, N.A.M.; Johnson, S. Isolation and partial purification of phytase from Vicia faba minor (1987), Food Chem., 26, 149-155.
[Scott 1986] Scott, J.J.; Loewus, F.A. A calcium-activated phytase from pollen of Lilium longiflorum (1986), Plant Physiol., 82, 333-335.
[Hara 1985] Hara, A.; Ebina, S.; Kondo, A.; Funaguma, T. A new type of phytase from pollen of Typha latifolia L. (1985), Agric. Biol. Chem., 49, 3539-3544.
[Lolas 1977] Lolas, G.M.; Markakis, P. The phytase of navy beans (Phaseolus aureus) (1977), J. Food Sci., 42, 1094-1097.
[Mandal 1972] Mandal, N.C.; Burman, S.; Biswas, B.B. Isolation, purification and characterization of phytase from germinating mung beans (1972), Phytochemistry, 11, 495-502.
[Maiti 1979] Maiti, I.B.; Biswas, B.B. Further characterization of phytase from Phaseolus aureus (1979), Phytochemistry, 18, 316-318.
[Mahajan 1997] Mahajan, A.; Dua, S. Nonchemical approach for reducing antinutritional factors in rapeseed (Brassica campestris var. Toria) and characterization of enzyme phytase (1997), J. Agric. Food Chem., 45, 2504-2508.
[Laboure 1993] Laboure, A.M.; Gagnon, J.; Lescure, A.M. Purification and characterization of a phytase (myo-inositol-hexakisphosphate phosphohydrolase) accumulated in maize (Zea mays) seedlings during germination (1993), Biochem. J., 295, 413-419.
[Baldi 1988] Baldi, B.G.; Scott, J.J.; Everard, J.D.; Loewus, F.A. Localization of constitutive phytases in lily pollen and properties of the pH 8 form (1988), Plant Sci., 56, 137-147.
[Yang 1991] Yang, W.J.; Matsuda, Y.; Sano, S.I.; Masutani, H.; Nakagawa, H. Purification and characterization of phytase from rat intestinal mucosa (1991), Biochim. Biophys. Acta, 1075, 75-82.
[Bitar 1972] Bitar, K.; Reinhold, J.G. Phytase and alkaline phosphatase activities in intestinal mucosae of rat, chicken, calf, and man (1972), Biochim. Biophys. Acta, 268, 442-452.
[Ramakrishnan 1979] Ramakrishnan, C.V.; Bhandari, S.D. Differential developmental pattern of acid and alkaline phytase and phosphatase activities in rat intestine (1979), Experientia, 35, 994-995.
[Ullah 2000] Ullah, A.H.; Sethumadhavan, K.; Lei, X.G.; Mullaney, E.J. Biochemical characterization of cloned Aspergillus fumigatus phytase (phyA) (2000), Biochem. Biophys. Res. Commun., 275, 279-285.
[Ullah 2002] Ullah, A.H.; Sethumadhavan, K.; Mullaney, E.J.; Ziegelhoffer, T.; Austin-Phillips, S. Cloned and expressed fungal phyA gene in alfalfa produces a stable phytase (2002), Biochem. Biophys. Res. Commun., 290, 1343-1348.
[Ullah 2003a] Ullah, A.H.J.; Sethumadhavan, K. PhyA gene product of Aspergillus ficuum and Peniophora lycii produces dissimilar phytases (2003), Biochem. Biophys. Res. Commun., 303, 463-468.
[Ullah 2003b] Ullah, A.H.; Sethumadhavan, K.; Mullaney, E.J.; Ziegelhoffer, T.; Austin-Phillips, S. Fungal phyA gene expressed in potato leaves produces active and stable phytase (2003), Biochem. Biophys. Res. Commun., 306, 603-609.
[Oh 2001] Oh, B.C.; Chang, B.S.; Park, K.H.; Ha, N.C.; Kim, H.K.; Oh, B.H.; Oh, T.K. Calcium-dependent catalytic activity of a novel phytase from Bacillus amyloliquefaciens DS11 (2001), Biochemistry, 40, 9669-9676.
[Casey 2003] Casey, A.; Walsh, G. Purification and characterization of extracellular phytase from Aspergillus niger ATCC 9142 (2003), Bioresour. Technol., 86, 183-188.
[Kim 2003] Kim, H.W.; Kim, Y.O.; Lee, J.H.; Kim, K.K.; Kim, Y.J. Isolation and characterization of a phytase with improved properties from Citrobacter braakii (2003), Biotechnol. Lett., 25, 1231-1234.
[Cho 2003] Cho, J.S.; Lee, C.W.; Kang, S.H.; Lee, J.C.; Bok, J.D.; Moon, Y.S.; Lee, H.G.; Kim, S.C.; Choi, Y.J. Purification and characterization of a phytase from Pseudomonas syringae MOK1 (2003), Curr. Microbiol., 47, 290-294.
[Tseng 2000] Tseng, Y.H.; Fang, T.J.; Tseng, S.M. Isolation and characterization of a novel phytase from Penicillium simplicissimum (2000), FEMS Microbiol. Rev., 45, 121-127.
[Greiner 2002] Greiner, R. Purification and characterization of three phytases from germinated lupine seeds (Lupinus albus var. amiga) (2002), J. Agric. Food Chem., 50, 6858-6864.
[Casey 2004] Casey, A.; Walsh, G. Identification and characterization of a phytase of potential commercial interest (2004), J. Biotechnol., 110, 313-322.
[Choi 2001] Choi, Y.M.; Suh, H.J.; Kim, J.M. Purification and properties of extracellular phytase from Bacillus sp. KHU-10 (2001), J. Protein Chem., 20, 287-292.
[Andriotis 2003] Andriotis, V.M.; Ross, J.D. Isolation and characterisation of phytase from dormant Corylus avellana seeds (2003), Phytochemistry, 64, 689-699.
[Hegeman 2001] Hegeman, C.E.; Grabau, E.A. A novel phytase with sequence similarity to purple acid phosphatases is expressed in cotyledons of germinating soybean seedlings (2001), Plant Physiol., 126, 1598-1608.
[Shin 2001] Shin, S.; Ha, N.C.; Oh, B.C.; Oh, T.K.; Oh, B.H. Enzyme mechanism and catalytic property of beta propeller phytase (2001), Structure, 9, 851-858.
[Wang 2004b] Wang, X.Y.; Meng, F.G.; Zhou, H.M. The role of disulfide bonds in the conformational stability and catalytic activity of phytase (2004), Biochem. Cell Biol., 82, 329-334.
[Pang 2006] Pang, Y.; Applegate, T.J. Effects of copper source and concentration on in vitro phytate phosphorus hydrolysis by phytase (2006), J. Agric. Food Chem., 54, 1792-1796.
[Vats 2005] Vats, P.; Banerjee, U.C. Biochemical characterisation of extracellular phytase (myo-inositol hexakisphosphate phosphohydrolase) from a hyper-producing strain of Aspergillus niger van Teighem (2005), J. Ind. Microbiol. Biotechnol., 32, 141-147.
[Chu 2004] Chu, H.M.; Guo, R.T.; Lin, T.W.; Chou, C.C.; Shr, H.L.; Lai, H.L.; Tang, T.Y.; Cheng, K.J.; Selinger, B.L.; Wang, A.H. Structures of Selenomonas ruminantium phytase in complex with persulfated phytate: DSP phytase fold and mechanism for sequential substrate hydrolysis (2004), Structure, 12, 2015-2024.
[Huang 2006] Huang, H.; Luo, H.; Yang, P.; Meng, K.; Wang, Y.; Yuan, T.; Bai, Y.; Yao, B. A novel phytase with preferable characteristics from Yersinia intermedia (2006), Biochem. Biophys. Res. Commun., 350, 884-889.
[Elkhalil 2007] Elkhalil, E.A.; Maenner, K.; Borriss, R.; Simon, O. In vitro and in vivo characteristics of bacterial phytases and their efficacy in broiler chickens (2007), Br. Poult. Sci., 48, 64-70.
[Luo 2007] Luo, H.; Huang, H.; Yang, P.; Wang, Y.; Yuan, T.; Wu, N.; Yao, B.; Fan, Y. A novel phytase appA from Citrobacter amalonaticus CGMCC 1696: gene cloning and overexpression in Pichia pastoris (2007), Curr. Microbiol., 55, 185-192.
[Vats 2006] Vats, P.; Banerjee, U.C. Catalytic characterization of phytase (myo-inositolhexakisphosphate phosphohydrolase) from Aspergillus niger van Teighem: Glycosylation pattern, kinetics and molecular properties (2006), Enzyme Microb. Technol., 39, 596-600.
[Oh 2007] Oh, N.; Lee, B.H. Phytase properties from Bifidobacterium animalis (2007), Food Sci. Biotechnol., 16, 580-583.
[Bohn 2007] Bohn, L.; Josefsen, L.; Meyer, A.S.; Rasmussen, S.K. Quantitative analysis of phytate globoids isolated from wheat bran and characterization of their sequential dephosphorylation by wheat phytase (2007), J. Agric. Food Chem., 55, 7547-7552.
[Dionisio 2007] Dionisio, G.; Holm, P.B.; Brinch-Pedersen, H. Wheat (Triticum aestivum L.) and barley (Hordeum vulgare L.) multiple inositol polyphosphate phosphatases (MINPPs) are phytases expressed during grain filling and germination (2007), Plant Biotechnol. J., 5, 325-338.
[Greiner 2007a] Greiner, R.; Farouk, A.E. Purification and characterization of a bacterial phytase whose properties make it exceptionally useful as a feed supplement (2007), Protein J., 26, 467-474.
[Ullah 2008a] Ullah, A.H.; Sethumadhavan, K.; Mullaney, E.J. Salt effect on the pH profile and kinetic parameters of microbial phytases (2008), J. Agric. Food Chem., 56, 3398-3402.
[Rao 2008] Rao, D.E.; Rao, K.V.; Reddy, V.D. Cloning and expression of Bacillus phytase gene (phy) in Escherichia coli and recovery of active enzyme from the inclusion bodies (2008), J. Appl. Microbiol., 105, 1128-1137.
[Singh 2008] Singh, B.; Satyanarayana, T. Phytase production by Sporotrichum thermophile in a cost-effective cane molasses medium in submerged fermentation and its application in bread (2008), J. Appl. Microbiol., 105, 1858-1865.
[Correia 2008] Correia, I.; Aksu, S.; Adao, P.; Pessoa, J.C.; Sheldon, R.A.; Arends, I.W. Vanadate substituted phytase: Immobilization, structural characterization and performance for sulfoxidations (2008), J. Inorg. Biochem., 102, 318-329.
[Shao 2008] Shao, N.; Huang, H.; Meng, K.; Luo, H.; Wang, Y.; Yang, P.; Yao, B. Cloning, expression, and characterization of a new phytase from the phytopathogenic bacterium Pectobacterium wasabiae DSMZ 18074 (2008), J. Microbiol. Biotechnol., 18, 1221-1226.
[Farhat 2008] Farhat, A.; Chouayekh, H.; Ben Farhat, M.; Bouchaala, K.; Bejar, S. Gene cloning and characterization of a thermostable phytase from Bacillus subtilis US417 and assessment of its potential as a feed additive in comparison with a commercial enzyme (2008), Mol. Biotechnol., 40, 127-135.
[Chanderman 2016] Chanderman, A.; Puri, A.; Permaul, K.; Singh, S. Production, characteristics and applications of phytase from a rhizosphere isolated Enterobacter sp. ACSS (2016), Bioprocess Biosyst. Eng., 39, 1577-1587 .
[Pal Roy 2017] Pal Roy, M.; Datta, S.; Ghosh, S. A novel extracellular low-temperature active phytase from Bacillus aryabhattai RS1 with potential application in plant growth (2017), Biotechnol. Prog., 33, 633-641 .
[Yu 2015] Yu, P.; Wang, X.T.; Liu, J.W. Purification and characterization of a novel cold-adapted phytase from Rhodotorula mucilaginosa strain JMUY14 isolated from Antarctic (2015), J. Basic Microbiol., 55, 1029-1039 .
[Kim 2015] Kim, B.H.; Lee, J.Y.; Lee, P.C. Purification, sequencing and evaluation of a divergent phytase from Penicillium oxalicum KCTC6440 (2015), J. Gen. Appl. Microbiol., 61, 117-123 .
[Graminho 2015] Graminho, E.R.; Takaya, N.; Nakamura, A.; Hoshino, T. Purification, biochemical characterization, and genetic cloning of the phytase produced by Burkholderia sp. strain a13 (2015), J. Gen. Appl. Microbiol., 61, 15-23 .
[Tan 2015] Tan, H.; Wu, X.; Xie, L.; Huang, Z.; Gan, B.; Peng, W. Cloning, overexpression, and characterization of a metagenome-derived phytase with optimal activity at low pH (2015), J. Microbiol. Biotechnol., 25, 930-935 .
[Tan 2016] Tan, H.; Miao, R.; Liu, T.; Cao, X.; Wu, X.; Xie, L.; Huang, Z.; Peng, W.; Gan, B. Enhancing the thermal resistance of a novel acidobacteria-derived phytase by engineering of disulfide bridges (2016), J. Microbiol. Biotechnol., 26, 1717-1722 .
[Mootapally 2016] Mootapally, C.; Nathani, N.; Patel, A.; Jakhesara, S.; Joshi, C. Mining of ruminant microbial phytase (RPHY1) from metagenomic data of Mehsani buffalo breed identification, gene cloning, and characterization (2016), J. Mol. Microbiol. Biotechnol., 26, 252-260 .
[Demir 2018] Demir, Y.; Dikbas, N.; Beydemir, S. Purification and biochemical characterization of phytase enzyme from Lactobacillus coryniformis (MH121153) (2018), Mol. Biotechnol., 60, 783-790 .
[Holme 2017] Holme, I.; Dionisio, G.; Madsen, C.; Brinch-Pedersen, H. Barley HvPAPhy_a as transgene provides high and stable phytase activities in mature barley straw and in grains (2017), Plant Biotechnol. J., 15, 415-422 .
[Pal Roy 2016] Pal Roy, M.; Mazumdar, D.; Dutta, S.; Saha, S.P.; Ghosh, S. Cloning and expression of phytase appA gene from Shigella sp. CD2 in Pichia pastoris and comparison of properties with recombinant enzyme expressed in E. coli (2016), PLoS ONE, 11, e0145745 .
[Lee 2015] Lee, S.; Cho, J.; Bok, J.; Kang, S.; Choi, Y.; Lee, P. Characterization, gene cloning, and sequencing of a fungal phytase, PhyA, from Penicillium oxalicum PJ3 (2015), Prep. Biochem. Biotechnol., 45, 336-347 .
[Niu 2017] Niu, C.; Yang, P.; Luo, H.; Huang, H.; Wang, Y.; Yao, B. Engineering the residual side chains of HAP phytases to improve their pepsin resistance and catalytic efficiency (2017), Sci. Rep., 7, 42133 .